MMACHC: pathway-derived functional interactions
Reactome functional interaction network. Organism: Homo sapiens.

MMACHC is acted on by [catalysis, same complex, shared input] MMADHC.
MMACHC is acted on by [catalysis, shared input] MTR, MTRR.